A KEGG ortholog group

[Pathways]
mRNA surveillance pathway (map03015)

[Functional classification]
KEGG Orthology (KO) > Brite Hierarchies > Protein families: genetic information processing > Messenger RNA biogenesis
Messenger RNA biogenesis > Eukaryotic type > mRNA processing factors > 3' end processing > Cleavage and polyadenylation specificity factor (CPSF) complex

The ortholog described above: pre-mRNA 3'-end-processing factor FIP1
KEGG ortholog K14405
Symbol: FIP1L1, FIP1

[Genes in model organisms]
Homo sapiens (human): FIP1L1
Mus musculus (house mouse): Fip1l1
Drosophila melanogaster (fruit fly): Fip1
Caenorhabditis elegans (nematode): fipp-1
Saccharomyces cerevisiae (budding yeast): FIP1
Rattus norvegicus (rat): Fip1l1
Danio rerio (zebrafish): fip1l1b, fip1l1a
Schizosaccharomyces pombe (fission yeast): iss1

[References]
Kaufmann I et al. Human Fip1 is a subunit of CPSF that binds to U-rich RNA elements and stimulates poly(A) polymerase. EMBO J 23:616-26 (2004) doi:10.1038/sj.emboj.7600070
